Organism: Helicobacter pylori (strain ATCC 700392 / 26695) (Campylobacter pylori)

Member: 7-cyano-7-deazaguanine synthase, gene queC (HP_0639), UniProt O25356, EC 6.3.4.20
  7-carboxy-7-carbaguanine + NH4(+) + 2 ATP => 7-cyano-7-carbaguanine + 2 AMP + 2 diphosphate + 2 H(+) [RHEA:27982]
  7-carboxy-7-carbaguanine + ATP + H(+) => 7-carboxyadenylyl-7-carbaguanine + diphosphate [RHEA:85175]
  7-carboxyadenylyl-7-carbaguanine + NH4(+) => 7-amido-7-carbaguanine + AMP + 2 H(+) [RHEA:85179]
  7-amido-7-carbaguanine + ATP => 7-iminomethyladenylyl-7-carbaguanine + diphosphate [RHEA:85183]
  7-iminomethyladenylyl-7-carbaguanine => 7-cyano-7-carbaguanine + AMP + H(+) [RHEA:85187]
  Cofactors: Zn(2+)
  Function: Catalyzes the ATP-dependent conversion of 7-carboxy-7-deazaguanine (CDG) to 7-cyano-7-deazaguanine (preQ(0)).
  Evidence for the pathway: by sequence model
Member: 6-carboxy-5,6,7,8-tetrahydropterin synthase, gene queD (HP_0933), UniProt O25587, EC 4.1.2.50
  7,8-dihydroneopterin 3'-triphosphate + H2O => 6-carboxy-5,6,7,8-tetrahydropterin + triphosphate + acetaldehyde + 2 H(+) [RHEA:27966]
  Cofactors: Zn(2+)
  Evidence for the pathway: by similarity

Pathway: 7-cyano-7-deazaguanine biosynthesis (purine metabolism) in Helicobacter pylori (strain ATCC 700392 / 26695) (Campylobacter pylori).
